Curated chemical-gene interactions, Comparative Toxicogenomics Database
Organism: Mus musculus

The compound results in decreased expression of mRNA:
- Abca3, Abcb4, Abtb2, Acaca, Acacb, Acly, Acnat2, Acot2, Acsl5, Acss2, Coq8a, Adipor2, Agpat2, Ahctf1, Akap17b, Amer1, Ammecr1, Amotl1, Ankrd23, Ankrd26, Ankrd39, Aox3, Ap3d1, Aqp8, Arhgap4, Arl4a, Armc9, Armcx3, Arrdc3, Asap2, Asap3, Atat1, Atxn2, Atxn7l3, B3gat3, Bace1, Banp, Bbc3, Bcar3, Bhmt, Bin2, Bmal1, Bok, Brd3, Btg1, Bzw1, Calr, Camkk2, Caprin1, Cars1, Cbfa2t3, Cbx2, Ccdc141, Ccdc68, Ccdc69, Ccdc77, Ccn1, Ccnd1, Ccnd2, Ccng2, Ccnl1, Cd59b, Cdc42ep3, Cdc42ep5, Cdca4, Cdkn1a, Cdkn2d, Cenatac, Cenpm, Cep97, Cfap36, Cgn, Chd3, Chka, Chrna4, Chsy3, Cks2, Cldn1, Clock, Clpx, Cmc2, Cnnm3, Cnpy4, Cpd, Cpeb2, Cped1, Cpn1, Cpsf2, Creb1, Crip2, Crk, Csnk1a1, Cspg5, Cxcl9, Cxcr6, Cxxc5, Cyb561a3, Dab2, Dag1, Dapk1, Dcaf17, Dclre1c, Ddah2, Ddx46, Depdc7, Derl3, Desi2, Dgkq, Dhx36, Dido1, Dmac2, Dna2, Dnajb4, Dnajc1, Dnajc28, Dnajc3, Dnmt3b, Dpp9, Dsp, Dtx4, Dynlt3, Eaf2, Drc8, Efna1, Egr1, Eif3a, Eif3c, Elovl5, Elp4, Enpep, Ensa, Epha2, Erbb3, Ero1b, Esr1, Fam168a, Fam193a, Fam89a, Fasn, Fem1c, Fga, Fgl1, Fhod1, Fpr1, Frat1, Fyco1, Fzd5, Fzd7, G2e3, G6pc1 (PMID 29244179)
- G6pd2, Gadd45g, Gdf15, Gfod2, Ggct, Ggps1, Gigyf2, Gimap1, Gimap9, Gk, Glt28d2, Golga1, Golgb1, Golph3l, Gpd2, Gramd4, Gt(ROSA)26Sor, H2bc21, Hacl1, Hcn3, Heatr5b, Hectd1, Helq, Hmg20b, Hmgn5, Hnmt, Hook3, Hsd17b13, Hsp90ab1, Hsp90b1, Hsph1, Htatsf1, Htr4, Id1, Id2, Id3, Ier5, Ifnar1, Ifnar2, Ifngr2, Ift74, Igfbp1, Ighm, Il1rap, Impg2, Ing4, Inhba, Insc, Insig2, Ipo8, Irf3, Irf6, Irs1, Itsn1, Jmy, Jun, Kank1, Kansl1l, Kcnj10, Kif1b, Kifap3, Klf12, Klk1b8, Kmt2c, Krabd3, Krt23, Lactb, Lars1, Las1l, Lcn2, Leprotl1, Lgalsl, Lgr5, Lhfpl2, Lhx6, Lipa, Lmln, Lnx2, Lonrf3, Lpar6, Lpcat1, Lpcat3, Lratd1, Lrfn3, Lrp5, Lsm11, Luc7l, Ly6c2, Magi3, Mal2, Man1a2, Marchf3, Marf1, Mast1, Me1, Meis2, Mical2, Mmgt2, Mogat1, Mplkip, Mr1, Mterf1b, Mthfr, Mtif2, Myo18a, Nav2, Ncbp2, Nck2, Nckap5, Ncoa5, Ncoa7, Ndufab1, Nedd4l, Nek2, Nek4, Net1, Nf1, Nfil3, Nlk, Nr0b2, Nt5e, Numa1, Osgin1, Pacc1, Palld, Paqr9, Pced1a, Pcm1, Pcnx1, Pcnx4, Pde4a, Pde4b, Pde9a, Pdgfc, Pdia6, Pdk1, Pdk4, Pdzk1ip1, Peg12, Phf21a, Phf3, Phka2, Pkdcc, Pklr, Plekha5, Plxna2, Pm20d1, Pmvk, Pnpla3, Pnrc1 (PMID 29244179)
- Polr3g, Pon1, Ppargc1a, Prdx6, Prickle1, Prkd3, Proca1, Psen2, Ptch1, Ptms, Ptpn11, Purg, Rabep1, Rabgap1l, Rad54b, Raet1a, Rai14, Rasl11b, Rbm5, Rgs3, Rhob, Rhou, Rhpn2, Riok1, Ripply3, Rnd1, Rnf125, Rnf152, Rnf20, Rnf6, Ropn1l, Rora, Rp9, Rrbp1, Rrp1, Rtp3, Samd5, Samhd1, Sash1, Sbf2, Sc5d, Scd1, Sclt1, Scly, Sdf2l1, Senp7, Sfmbt1, Sgsm1, Sigmar1, Slc11a2, Slc16a1, Slc16a11, Slc17a4, Slc18b1, Slc1a4, Slc25a30, Slc30a10, Slc35e2, Slc44a1, Slc45a3, Slc7a7, Sltm, Slu7, Smarca4, Smc3, Smurf2, Sorbs2, Sowahb, Sox9, Spag4, Spice1, Spink5, Spop, Srek1, Srsf11, Stard13, Stard8, Stat5a, Svil, Syne1, Syne2, Tab2, Taf1, Taf7, Taok3, Tars1, Tax1bp1, Tbc1d12, Tbc1d31, Tbx6, Tet2, Tgif1, Timd2, Tjp2, Tle1, Tmem144, Tmie, Tnfaip2, Tnrc18, Tor3a, Tra2a, Treml4, Tsc22d1, Tspan14, Ttbk2, Ttc1, Ttf1, Tubb2a, Tubb5, Tug1, Tut7, Ube2h, Ubr4, Ubxn4, Uggt1, Uox, Upf3b, Usp34, Utrn, Wdr90, Xiap, Ypel2, Zbtb26, Zbtb40, Zc3h11a, Zc3h3, Zcchc7, Zeb2, Zfp101, Zfp36l1, Zfp503, Zfp599, Zfyve1, Zkscan3, Zmynd8, Zscan20 (PMID 29244179)

The compound results in increased expression of mRNA:
- Abcc2, Abcc3, Abcd1, Abhd4, Acad12, Acer2, Actg1, Adam11, Adora1, Ahr, Akap6, Akr1b7, Alas1, Aldh1a1, Aldh1a7, Aldh3b1, Aldoc, Amd1, Angpt2, Ankrd37, Anks1, Antxr1, Anxa7, Aoc2, Apbb3, Apex2, Apol7c, Asl, Asrgl1, Atf3, Atg7, Bcl2l11, Bcl6b, Bdh2, Bhlhe40, Birc5, Bpifa3, Cacna2d2, Ca7, Carmil1, Cc2d1b, Ccdc171, Ccl9, Ccrl2, Cct3, Cd36, Cdc7, Cdk18, Cebpb, Ces1d, Ces1g, Ces2a, Ces2b, Ces2c, Ces2f, Ces2g, Cfap100, Chaf1b, Chd1l, Cidec, Cltb, Cntrl, Col16a1, Colgalt2, Coq10b, Cphx1, Creg1, Cry2, Csrnp1, Csta1, Cyb5a, Cyp1a2, Cyp26a1, Cyp2a22, Cyp2a4, Cyp2a5, Cyp2b10, Cyp2b13, Cyp2b9, Cyp2c29, Cyp2c37, Cyp2c39, Cyp2c54, Cyp2c55, Cyp2c65, Cyp2d22, Cyp2g1, Cyp3a11, Cyp3a16, Cyp3a25, Cyp3a41a, Cyp3a44, Cyp7a1, Cyth1, Dbp, Dhcr24, Dmac2l, Dop1b, Drc1, Dsg1c, Dtx1, Dusp14, Dusp8, E2f6, Efhd2, Emc1, Enpp2, Ephx1, Etnk2, Extl1, Fam107a, Fam107b, Fam47e, Fanca, Fbxo31, Fes, Fgfrl1, Fitm1, Fkbp5, Flnb, Fmo5, Fndc5, Foxa3, Foxo1, Fut9, Gadd45b, Galnt15, Ginm1, Glce, Gna12, Gna13, Gnat1, Gne, Gpcpd1, Grem2, Gsr, Gsta1, Gsta2, Gsta4, Gstm1, Gstm2, Gstm3, Gstt3, Gys2, Hivep2, Hmgcr, Hrc, Ikbke, Il12rb1, Il1r2 (PMID 29244179)
- Il6ra, Inhbb, Irf7, Isg15, Ism1, Itga6, Itgb3, Jade2, Jaml, Jazf1, Jund, Kbtbd12, Kcnk5, Kctd15, Klf13, Klf16, Klf3, Klhl21, Lama2, Lcn2, Lcp1, Ldhd, Lepr, Limd2, Lims2, Lpin1, Lpin2, Lpin3, Lrrc51, Lrrc75a, Lrriq3, Lurap1l, Lyve1, Mafb, Maff, Map2k3, Map2k6, Map3k5, Map3k6, Marveld1, Mcm6, Mdh1b, Meig1, Mfge8, Mfsd2a, Midn, Mme, Mmp19, Mocs1, Msmo1, Mt1, Mt2, Mtfr2, Nampt, Ncam2, Ncor1, Nebl, Ngef, Nherf1, Niban2, Nlrc3, Nnmt, Noct, Nol3, Nploc4, Nqo1, Nr1d1, Nr1d2, Nr1i3, Nr4a1, Nrg1, Nrg4, Oas1c, Oas1e, Obscn, Odad3, Odf2, Olfm3, Opn5, Or13a26, Or14j3, Or9s18, Orm3, Parp12, Parp16, Pcdhb15, Pde6h, Pdhx, Pdzk1, Penk, Per1, Per3, Pfkfb2, Pfkfb3, Pgrmc1, Phf11d, Pik3ap1, Pik3r1, Pik3r4, Pim3, Pir, Pitpnm2, Pla2g12a, Pla2g6, Plekhg6, Plin4, Plin5, Plk3, Podn, Por, Ppargc1a, Ppargc1b, Ppat, Ppm1h, Ppp1r10, Ppp1r3g, Ppp1r42, Ppp2r5e, Pprc1, Pptc7, Prdx6b, Prg4, Prkab2, Prmt6, Prss8, Prtg, Psma7, Psmb2, Psmc3, Psmd3, Psmd4, Psme3, Ptp4a1, Pusl1, Pyroxd2, Qtrt1, Rab4b, Rapgef4, Rcan1, Ren1, Ren2, Retreg1, Rhbdd2, Rhobtb1, Rlf, Rpp25, Rps28, Saa4, Sardh, Scn8a (PMID 29244179)
- Sds, Sectm1b, Serpina6, Serpine1, Sertad1, Slc19a1, Slc67a1, Slc22a4, Slc22a5, Slc25a10, Slc25a32, Slc25a47, Slc25a51, Slc35g1, Slc38a2, Slc39a14, Slc41a3, Slc48a1, Slc7a2, Slc8a1, Slit2, Smpd3, Snhg11, Snhg3, Sorbs1, Spata2l, Spc24, Sphk1, Sprr2e, Srebf2, Srxn1, St3gal5, Stac, Stat1, Stbd1, Sulf2, Sult1c2, Sult1d1, Sult2a3, Sult5a1, Synpo, Taf1d, Tcaim, Tchh, Tef, Tgfbr2, Thrsp, Tk1, Tkt, Tlcd4, Tlr5, Tlr6, Tmc7, Tmem176a, Tmem86b, Tnfrsf1b, Tnni3, Tns1, Tns2, Trib3, Trp53inp1, Tsku, Ttpal, Tubb4b, Tulp2, Ubap1, Ubd, Ugdh, Ugt1a1, Ugt2b34, Ugt2b35, Upp2, Usp18, Usp2, Vcam1, Vstm4, Wdpcp, Wee1, Wnt5b, Xdh, Zfp276, Zfp711, Zfp934, Zfp971 (PMID 29244179)

The compound results in increased activity of protein:
- Nr1i3 (PMID 29244179)

Effects on cell and tissue processes:
- the compound results in increased positive regulation of cell population proliferation, in Liver, Hepatocytes (PMID 29244179)

Compound: N-(2-(1,1'-bicyclopropyl)-2-ylphenyl)-3-(difluoromethyl)-1-methyl-1H-pyrazole-4-carboxamide (MeSH C583365)
